EC 4.2.3.218: variediene synthase

Reaction catalysed:
- (2E,6E,10E)-geranylgeranyl diphosphate = variediene + diphosphate
Comments:
- A diterpenoid synthase enzyme isolated from the fungus Aspergillus stellatus.
Class: Lyases (EC 4.-.-.-) > Carbon-oxygen lyases (EC 4.2.-.-) > Acting on phosphates (EC 4.2.3.-)
Rhea reactions: (2E,6E,10E)-geranylgeranyl diphosphate = variediene + diphosphate (RHEA:78287)
Cofactors recorded on its proteins: Mg(2+) (1)
Pathways recorded on its proteins:
- Secondary metabolite biosynthesis; terpenoid biosynthesis (1)

Swiss-Prot proteins (1 in 1 organisms):
- Emericella variicolor (Aspergillus stellatus): EvVS (A0A0P0ZD79)
